Organism: Escherichia coli (strain SE11)

Member: TDP-N-acetylfucosamine:lipid II N-acetylfucosaminyltransferase, gene wecF (ECSE_4076), UniProt B6I4D0, EC 2.4.1.325
  beta-D-ManNAcA-(1->4)-alpha-D-GlcNAc-di-trans,octa-cis-undecaprenyl diphosphate + dTDP-4-acetamido-4,6-dideoxy-alpha-D-galactose = alpha-D-FucNAc4-(1->4)-beta-D-ManNAcA-(1->4)-D-GlcNAc-undecaprenyl diphosphate + dTDP + H(+) [RHEA:28759]
  Location: Cell inner membrane; Peripheral membrane protein
  Evidence for the pathway: by sequence model
Member: UDP-N-acetyl-D-mannosaminuronic acid transferase, gene wecG (ECSE_4078), UniProt B6I4D2, EC 2.4.1.180
  UDP-N-acetyl-alpha-D-mannosaminouronate + N-acetyl-alpha-D-glucosaminyl-di-trans,octa-cis-undecaprenyl diphosphate = beta-D-ManNAcA-(1->4)-alpha-D-GlcNAc-di-trans,octa-cis-undecaprenyl diphosphate + UDP + H(+) [RHEA:28366]
  Function: Catalyzes the synthesis of Und-PP-GlcNAc-ManNAcA (Lipid II), the second lipid-linked intermediate involved in enterobacterial common antigen (ECA) synthesis.
  Evidence for the pathway: by sequence model
Member: Probable ECA polymerase, gene wzyE (ECSE_4077), UniProt B6I4D1
  Location: Cell inner membrane; Multi-pass membrane protein
  Function: Probably involved in the polymerization of enterobacterial common antigen (ECA) trisaccharide repeat units.
  Evidence for the pathway: by sequence model

Pathway: enterobacterial common antigen biosynthesis (bacterial outer membrane biogenesis) in Escherichia coli (strain SE11).
